# SULT2B1 (sulfotransferase family 2B member 1)

Organism: Homo sapiens
Source: PhosphoSitePlus regulatory sites

Modified sites with a known effect (1):
- S348 phosphorylation: REPRPNSsPSPSPGQ | function: protein stabilization; molecular association, regulation; intracellular localization; protein conformation; enzymatic activity, induced | protein binding: SULT2B1 (induced) | PMID 21855633

Protein type: EC 2.8.2.2; Energy Metabolism - sulfur; Lipid Metabolism - androgen and estrogen; Transferase
UniProt: O00204
